Caption: Model of MAPK phosphorylation-enhanced Ets-1/Ets-2-CBP/p300 interaction. (Upper panel) In the absence of Ras/MAPK signaling, unphosphorylated Ets-1 and Ets-2 are bound with associated corepressors (CO-REP) to RREs. (Lower panel) Upon Ras pathway stimulation, ERKs become activated by phosphorylation and translocate to the nucleus. Activated ERKs are recruited by docking with the PNT domain to phosphorylate Ets-1 and Ets-2 at T38 and T72, respectively. We speculate that this association happens at the RRE and that CBP/p300 binding then ensues. We also illustrate that recruited CBP/p300 then increases transcription in part by stabilizing preinitiation complex formation (i.e., RNA pol II and the basal machinery) at the promoter (reviewed in reference ). Additional DNA binding factors, such as AP-1, Pit-1, and vitamin D receptors (dashed box), may also bind the activated promoter.
Paper: Ras/Mitogen-Activated Protein Kinase Signaling Activates Ets-1 and Ets-2 by CBP/p300 Recruitment . Charles E. Foulds, et al. Mol Cell Biol. 2004 Dec;24(24):10954-10964. PMC533975, FIG. 7
Pathway figure: MAPK phosphorylation-enhanced Ets-1/Ets-2-CBP/p300 interaction
